Organism: Mus musculus

Ligands in cell-cell communication lists:
1. Icam1 (Intercellular adhesion molecule 1): listed by CellTalkDB; PMID 22866263
2. Lgals3 (Galectin-3): listed by ConnectomeDB2025; inferred from the human pair; PMID 28731466
3. Siglece (Sialic acid-binding Ig-like lectin 12): listed by ConnectomeDB2025; inferred from the human pair; PMID 24045940, 27595232

Receptor: Muc1
Protein name: Mucin-1